Reaction: S-adenosyl-L-homocysteine + (E)-3-(methoxycarbonyl)pent-2-enedioate = (S)-S-adenosyl-L-methionine + trans-aconitate
Mass and charge balanced.
Compounds:
- S-adenosyl-L-homocysteine (MNXM1102167; chebi:57856), C14H20N6O5S, charge 0, SMILES NC1=NC=NC2=C1N=CN2[C@@H]1O[C@H](CSCC[C@H]([NH3+])C(=O)[O-])[C@@H](O)[C@H]1O
- (E)-3-(methoxycarbonyl)pent-2-enedioate (MNXM735059; chebi:57470), C7H6O6, charge -2, SMILES COC(=O)/C(=C/C(=O)[O-])CC(=O)[O-]
- (S)-S-adenosyl-L-methionine (MNXM1363766; chebi:142094), C15H23N6O5S, charge 1, SMILES C[S@@+](CC[C@H]([NH3+])C(=O)[O-])C[C@H]1O[C@@H](N2C=NC3=C2N=CN=C3N)[C@H](O)[C@@H]1O
- trans-aconitate (MNXM728255; chebi:15708), C6H3O6, charge -3, SMILES O=C([O-])/C=C(\CC(=O)[O-])C(=O)[O-]

The same reaction in each source database:
- SABIO-RK: S-Adenosyl-L-methionine + trans-Aconitate = S-Adenosyl-L-homocysteine + (E)-3-(Methoxycarbonyl)pent-2-enedioate

Names: trans-aconitate 2-methyltransferase
EC numbers: 2.1.1.144 (trans-aconitate 2-methyltransferase)
Source identifiers: SABIO-RK 5356
MetaNetX MNXR198281
